SynGO synapse annotation of Dnajc5
GO-CAM causal activity model. Organism: Rattus norvegicus.
Rationale: Subcellular fractions were prepared from whole rat brain and immunoblot detection of CSP was performed. Authors compared the fraction distribution of CSP protein to SV2 (a marker for synaptic vesicles) and found similar distribution between them. Both proteins were enriched in the purified SV fraction. 23/5/2017 Pim Uniprot states that CSpa is palmitoylated. This and the experimental evidence support the "anchored component... " term. Experimental description: Subcellular fractions were prepared from whole rat brain and immunoblot detection of csp was performed.

Annotated activities:
1. activity of Dnajc5 [cell fractionation, immunodetection assay, qualitative western immunoblotting: PMID 7535880]
   occurs in: synaptic vesicle membrane (part of brain) [PMID 7535880]

Gene products: Dnajc5